P2ry14 (MGI:MGI:2155705)
GO-CAM causal activity model. Organism: Mus musculus.

Annotated activities:
- P2ry14 acts causally upstream of or within hematopoietic stem cell homeostasis [mutant phenotype: PMID 26880577]